Candidate Homo sapiens genes, from OCR of the figure and alias matching: CRAT, CAD, TH

Caption: Mapping genes enriched in H4ac to secondary metabolism nodes. Mapping details for the A α -linolenic acid metabolism (α-LA) and B phenylpropanoid (PP) biosynthesis showing that MeJA caused the enrichment of the activating marker, H4ac, on specific genes for α-LA biosynthetic enzymes in a HDA6-dependent or HDA6-independent manner. In the first category were hydroperoxide lyase (HPL1; AT4G15440) and acetyl-CoA acyltransferase 1/peroxisomal 3-ketoacyl-CoA thiolase (PKT4; AT1G04710) (WT +MeJA). The H4ac enrichment of the phospholipase A1 (DAD1, AT2G44810); lipoxygenases LOX2 (AT3G45140) LOX3 (AT1G17420), LOX4 (AT1G72520), LOX6 (AT1G67560), allene oxide cyclases AOC1/2/3 (AT3G25760, AT3G25770, AT3G25780), and 12-oxophytodienoic acid reductase OPR2 (AT1G76690) was instead HDA6 independent. For PP, the activating marker was enriched by MeJA in WT, but not in an axe1-5 background, namely on hydroxycinnamoyl-CoA shikimate/quinate hydroxycinnamoyl transferase (HCT, AT5G48930) and CYP98A3 (AT2G40890). The H4ac enrichment of most enzymes in the pathway was instead axe1-5 independent. The following genes were specifically enriched: the ferulate-5-hydroxylase FAH1 (AT4G36220), the UDP-Glycosyltransferase UGT84A2 (AT3G21560); several 4-coumarate:CoA ligases (4CL1/2/3, AT1G51680, AT3G21240, AT1G65060); a member of the S-adenosyl-L-methionine-dependent methyltransferases superfamily (AT4G26220); FAD-binding Berberine family protein member, cinnamyl-alcohol dehydrogenases (AT1G30760) and ELI3-1 (cinnamyl-alcohol dehydrogenase 7 (AT4G37980). Several members of the peroxidase superfamily linked to phenylpropanoid/monolignols biosynthesis and stress responses [, ] were also enriched: PR9 (AT1G05240), PRX2 (AT1G05250), RCI3 (RARE COLD INDUCIBLE GENE 3; cationic peroxidase; AT1G05260) and several uncharacterized ones (AT2G18150, AT5G14130, AT5G17820, AT5G58390 and AT5G58400). Colours as described in the International Union of Biochemistry and Molecular Biology (IUBMB) enzyme nomenclature shown
Paper: Jasmonates and Histone deacetylase 6 activate Arabidopsis genome-wide histone acetylation and methylation during the early acute stress response. Stacey A. Vincent, et al. BMC Biol. 2022;20:83. PMC8996529, F6
Pathway figure: Jasmonates and Histone deacetylase 6 activate Arabidopsis genome-wide histone acetylation and methylation during the early acute stress response
